PIF7 regulon
Arabidopsis thaliana, PlantRegMap

Regulator gene: AT5G61270, phytochrome-interacting factor7

Targets (1):
- CBF1 (AT4G25490), C-repeat/DRE binding factor 1: FunTFBS, literature, motif, motif_DGF (seedling)
